DCTN1: pathway-derived functional interactions
Reactome functional interaction network. Organism: Homo sapiens.

DCTN1 acts on [activation, same complex] HSP90AA1.
DCTN1 acts on [activation] AR, FKBP4, GJA1, HSP90AB1, NR3C1, NR3C2, PGR, PTGES3.
DCTN1 acts on [catalysis] RAB8A.
DCTN1 is acted on by [activation] RAB18, RAB3GAP1, RAB3GAP2, SEPTIN2.
DCTN1 is acted on by [catalysis, same complex, shared input] PLK1.
DCTN1 is functionally linked, without direction, to [same complex, same reaction] MAPRE1.
DCTN1 is functionally linked, without direction, to [same complex, shared input] ACTR10, ACTR1A, AHI1, AJUBA, ANK1, ANK2, ANK3, ARCN1, B9D1, B9D2, BET1, BICD1, BORA, C2CD3, CAPZA1, CAPZA2, CAPZA3, CAPZB, CC2D2A, CD55, CD59, CENPE, CEP164, CEP83, CEP89, COPA, COPB1, COPB2, COPE, COPG1, COPG2, COPZ1, COPZ2, DCTN2, DCTN3, DCTN4, DCTN5, DCTN6, DYNC1H1, DYNC1I1, DYNC1I2, DYNC1LI1, DYNC1LI2, DYNLL1, DYNLL2, FBF1, FOLR1, GALNT1, GALNT2, HMMR, INS, KDELR1, KIF11, KIF15, KIF18A, KIF22, KIF23, KIF26A, KIF2A, KIF2B, KIF2C, KIF3A, KIF3B, KIF3C, KIF4A, KIF4B, KIF5A, KIFAP3, KLC1, KLC2, MARK4, MKS1, MZT1, MZT2A, MZT2B, NEDD1, NME7, NPHP1, NPHP4, NUMA1, PIK3CA, PIK3R1, RAB11A, RAB1B, RAB3IP, RAB6A, RACGAP1, RPGRIP1L, SCLT1, SPTA1, SPTAN1, SPTB, SPTBN1, SPTBN2, SPTBN4, SPTBN5, TCTN1, TCTN2, TCTN3, TMED10, TMED2, TMED3, TMED7, TMED9, TMEM216, TMEM67, TPX2, TTBK2, TUBG1, TUBG2, TUBGCP2, TUBGCP3, TUBGCP4, TUBGCP5, TUBGCP6, USO1, YKT6.
DCTN1 is functionally linked, without direction, to [same complex] AKAP9, ALMS1, AURKA, CCP110, CDK1, CDK5RAP2, CEP131, CEP135, CEP152, CEP162, CEP192, CEP250, CEP290, CEP41, CEP43, CEP57, CEP63, CEP70, CEP72, CEP76, CEP78, CEP97, CETN2, CKAP5, CLASP1, CNTRL, CPAP, CSNK1D, CSNK1E, DNAH3, DNAH5, DNAH7, DNAH8, DNAI2, DNAL4, HAP1, HAUS1, HAUS2, HAUS3, HAUS4, HAUS5, HAUS6, HAUS7, HAUS8, HTT, IQCB1, KIF24, NDE1, NEK2, NINL, ODF2, OFD1, PAFAH1B1, PCM1, PCNT, PLK4, PPP2R1A, PRKACA, PRKAR2B, SDCCAG8, SFI1, SSNA1, TUBA1A, TUBA4A, TUBB, TUBB1, TUBB2A, TUBB2B, TUBB3, TUBB4A, TUBB4B, TUBB6, TUBB8, YWHAE, YWHAG.
DCTN1 is functionally linked, without direction, to [same reaction] CDH2, CTNNA1, CTNNB1, CTNND1, JUP.
DCTN1 is functionally linked, without direction, to [shared input] ACTR1B, COG1, COG2, COG3, COG4, COG5, COG6, COG7, COG8, GOLGA2, GOLGB1, GORASP1, HLA-DPA1, HLA-DPB1, HLA-DQA1, HLA-DQA2, HLA-DQB1, HLA-DQB2, HLA-DRA, HLA-DRB1, HLA-DRB3, HLA-DRB4, HLA-DRB5, OSBPL1A, RAB7A, RILP, TMEM115.